Reaction: 2 oxidized [2Fe-2S]-[ferredoxin] + calcidiol + H2O = 2 reduced [2Fe-2S]-[ferredoxin] + calciol + O2
Not balanced or not checked.
Compounds:
- oxidized [2Fe-2S]-[ferredoxin] (MNXM1089881; rheaG:10000)
- calcidiol (MNXM1371240; chebi:17933), C27H44O2, charge 0, SMILES C=C1CC[C@H](O)C/C1=C/C=C1\CCC[C@]2(C)[C@@H]([C@H](C)CCCC(C)(C)O)CC[C@@H]12
- H2O (WATER; mnx:WATER), H2O, charge 0, SMILES [H]O[H]
- reduced [2Fe-2S]-[ferredoxin] (MNXM1089882; rheaG:10001)
- calciol (MNXM1364326; chebi:28940), C27H44O, charge 0, SMILES C=C1CC[C@H](O)C/C1=C/C=C1\CCC[C@]2(C)[C@@H]([C@H](C)CCCC(C)C)CC[C@@H]12
- O2 (MNXM735438; chebi:15379), O2, charge 0, SMILES O=O

The same reaction in each source database:
- Rhea: calciol + 2 reduced [2Fe-2S]-[ferredoxin] + O2 + 2 H(+) = calcidiol + 2 oxidized [2Fe-2S]-[ferredoxin] + H2O

Names: vitamin D 1,25-hydroxylase
EC numbers: 1.14.15.22 (vitamin D 1,25-hydroxylase)
Source identifiers: Rhea 50696
MetaNetX MNXR169544
